Scott2024 - Genome-scale metabolic model of Clostridium luticellarii (BioModels MODEL2411260001): Amino sugar and nucleotide sugar metabolism
Organism: Clostridium luticellarii
9 reactions and 10 genes.
The model assigns no subsystems; reactions are grouped by the KEGG pathway of their KEGG reaction, so a group may be only a fragment of its pathway.

1. UTP-glucose-1-phosphate uridylyltransferase (irreversible), EC 2.7.7.9, 2.7.7.64
   D-Glucose 1-phosphate + H+ + UTP <=> Diphosphate + UDPglucose  (cytosol)
   Genes: CLJU_RS02205

2. UDPglucose 4-epimerase, EC 5.1.3.2
   UDPglucose <=> UDPgalactose  (cytosol)
   Genes: CLJU_RS10655

3. UDPglucose 6-dehydrogenase, EC 1.1.1.22
   H2O + 2 NAD+ + UDPglucose => 3 H+ + 2 NADH + UDP-D-glucuronate  (cytosol)
   Genes: CLJU_RS16810

4. Mannose-6-phosphate isomerase, EC 5.3.1.8
   D-Mannose 6-phosphate <=> D-Fructose 6-phosphate  (cytosol)
   Genes: CLJU_RS19425

5. Phosphoglucosamine mutase, EC 5.4.2.10
   D-Glucosamine 1-phosphate <=> D-Glucosamine 6-phosphate  (cytosol)
   Genes: CLJU_RS19915

6. UDP-N-acetylglucosamine 1-carboxyvinyltransferase, EC 2.5.1.7
   Phosphoenolpyruvate + UDP-N-acetyl-D-glucosamine => Phosphate + UDP-N-acetyl-3-O-(1-carboxyvinyl)-D-glucosamine  (cytosol)
   Genes: CLJU_RS01205 or CLJU_RS20680

7. UDP-N-acetylenolpyruvoylglucosamine reductase, EC 1.3.1.98
   H+ + NADPH + UDP-N-acetyl-3-O-(1-carboxyvinyl)-D-glucosamine => NADP+ + UDP-N-acetylmuramate  (cytosol)
   Genes: PRR86339.1

8. UDP-N-acetylglucosamine 2-epimerase, EC 5.1.3.14
   UDP-N-acetyl-D-glucosamine <=> UDP-N-acetyl-D-mannosamine  (cytosol)
   Genes: CLJU_RS01150 or CLJU_RS16795

9. UDP-N-acetyl-D-glucosamine 2-epimerase (Hydrolysis), EC 5.1.3.7, 5.1.3.14, 3.2.1.183
   H2O + UDP-N-acetyl-D-glucosamine <=> N-Acetyl-D-mannosamine + H+ + UDP  (cytosol)
   Genes: CLJU_RS01150 or CLJU_RS16795

Genes: CLJU_RS02205, CLJU_RS19425, CLJU_RS19915, CLJU_RS01205, CLJU_RS20680, CLJU_RS01150, CLJU_RS16795, CLJU_RS10655, CLJU_RS16810, PRR86339.1